# Gabbr1 (gamma-aminobutyric acid type B receptor subunit 1)

Organism: Mus musculus
Source: PhosphoSitePlus regulatory sites

Modified sites with a known effect (1):
- S867 phosphorylation: ITRGEWQsEAQDTMK | function: receptor internalization, altered | process: endocytosis, altered | PMID 20643921

Protein type: GPCR, family 3; Membrane protein, integral; Membrane protein, multi-pass; Receptor, GPCR
UniProt: Q9WV18
